Genes of the apicoplast genome

Organism: Plasmodium falciparum 3D7
Source: Malaria Parasite Metabolic Pathways (MPMP)

Category: Physiology > Apicoplast functions

Proteins in the map:
- PF3D7_API00100: apicoplast ribosomal protein S4
- PF3D7_API01300: 50s ribosomal protein l4, putative
- PF3D7_API01400
- PF3D7_API01500: apicoplast ribosomal protein L2
- PF3D7_API01600
- PF3D7_API01700
- PF3D7_API01800: apicoplast ribosomal protein L16
- PF3D7_API01900
- PF3D7_API02000: apicoplast ribosomal protein L14
- PF3D7_API02100
- PF3D7_API02200
- PF3D7_API02300
- PF3D7_API02400
- PF3D7_API02500
- PF3D7_API02600
- PF3D7_API02700
- PF3D7_API02800
- PF3D7_API02900: elongation factor Tu
- PF3D7_API03600: chaperone protein ClpM
- PF3D7_API03800
- PF3D7_API04100: 30s ribosomal protein s2, putative
- PF3D7_API04200: DNA-directed RNA polymerase subunit beta, putative
- PF3D7_API04300: DNA-directed RNA polymerase subunit beta, putative
- PF3D7_API04400: DNA-directed RNA polymerase subunit beta, putative
- PF3D7_API04500
- PF3D7_API04600
